Pathway figure: The Retino-Hypothalamo-Pineal (RHP) Pathway (depicted by pink dotted lines): The retinohypothalamic tract (RHT) (green dotted line) is the first segment of the RHP pathway, which connects the eye to the hypothalamus
Paper: A Review of Sleep and Its Disorders in Patients with Parkinson's Disease in Relation to Various Brain Structures. Isobel T. French, et al. Front Aging Neurosci. 2016;8:114. PMC4876118, Figure 5
Candidate Homo sapiens genes, from OCR of the figure and alias matching: PON1

Caption: The Retino-Hypothalamo-Pineal (RHP) Pathway (depicted by pink dotted lines): The retinohypothalamic tract (RHT) (green dotted line) is the first segment of the RHP pathway, which connects the eye to the hypothalamus. Photons activate melanopsin-expressing retinal ganglion cells (mRGC) which project through the optic nerve to 2nd order neurons in the SCN. SCN neurons then project to 3rd order neurons in the paraventricular nucleus (PVN) of the hypothalamus. These neurons further project to 4th order preganglionic sympathetic neurons in intermediolateral zone of the thoracic lateral horns of the spinal cord. These neurons then project to 5th order postganglionic neurons in the superior cervical ganglia, which then project to 6th order cells (pinealocytes) in the pineal gland, thus making the neurohormone melatonin (Adapted and published under the Creative Commons Attribution-Share Alike 3.0 Unported license).
